EC 1.1.99.35: soluble quinoprotein glucose dehydrogenase

Other names: glucose dehydrogenase (PQQ-dependent); soluble glucose dehydrogenase
Class: Oxidoreductases (EC 1.-.-.-) > Acting on the CH-OH group of donors (EC 1.1.-.-) > With other acceptors (EC 1.1.99.-)
Reaction catalysed:
- D-glucose + A = D-glucono-1,5-lactone + AH2
Rhea reactions: D-glucose + A = D-glucono-1,5-lactone + AH2 (RHEA:24540)
Comments:
- Soluble periplasmic enzyme containing PQQ as cofator, bound to a calcium ion.
- Electron acceptor is not known.
- It is assayed with Wurster's Blue or phenazine methosulfate.
- It has negligible sequence or structure similarity to other quinoproteins.
- It catalyzes an exceptionally high rate of oxidation of a wide range of aldose sugars, including D-glucose, galactose, arabinose and xylose, and also the disaccharides lactose, cellobiose and maltose.
- It has been described only in Acinetobacter calcoaceticus.
Cofactors recorded on its proteins: pyrroloquinoline quinone (1)

Swiss-Prot proteins (1 in 1 organisms):
- Acinetobacter calcoaceticus: gdhA (P05465)
